Organism: Shewanella oneidensis MR-1
Source: CollecTF

Targets (27):
Operon SO_0266 to SO_0269
  - SO_0266: site GTGAACAGAATGTTA at NC_004347.2:265600-265614, Consensus search, DNA-array expression analysis, EMSA, Multiple sequence alignment (MSA), PMID 18221523
  - SO_0265
  - SO_0267
  - SO_0268
  - SO_0269
- SO_0756: site TTTAAAAATATGTTA at NC_004347.2:773147-773161, Consensus search, DNA-array expression analysis, EMSA, Multiple sequence alignment (MSA), PMID 18221523
- SO_0866: site GTAATTTAAATGTTA at NC_004347.2:895587-895601, Consensus search, DNA-array expression analysis, EMSA, Multiple sequence alignment (MSA), PMID 18221523
- SO_1307: site GTTAACAAAGCGATA at NC_004347.2:1359487-1359501, Consensus search, DNA-array expression analysis, EMSA, Multiple sequence alignment (MSA), PMID 18221523
Operon SO_1427 to SO_1430
  - SO_1427: site GTTAATAAAATGTTT at NC_004347.2:1487966-1487980, Consensus search, DNA-array expression analysis, EMSA, Multiple sequence alignment (MSA), PMID 18221523
  - SO_1428
  - SO_1429
  - SO_1430
- SO_1623: site GTTACTTTATTGTTA at NC_004347.2:1703647-1703661, Consensus search, DNA-array expression analysis, EMSA, Multiple sequence alignment (MSA), PMID 18221523
- SO_1661: site GTTAAATAATTGTTA at NC_004347.2:1749993-1750007, Consensus search, DNA-array expression analysis, EMSA, Multiple sequence alignment (MSA), PMID 18221523
- SO_1806: site GTTAATAAAATGTTT at NC_004347.2:1897729-1897743, Consensus search, DNA-array expression analysis, EMSA, Multiple sequence alignment (MSA), PMID 18221523
- SO_1821: site GTTAATTTGATGTTA at NC_004347.2:1912474-1912488, Consensus search, DNA-array expression analysis, EMSA, Multiple sequence alignment (MSA), PMID 18221523
- SO_1944: site GTTAAGTAATTGTAA at NC_004347.2:2047013-2047027, Consensus search, DNA-array expression analysis, EMSA, Multiple sequence alignment (MSA), PMID 18221523
- SO_2099: site GTTAATTAAATGTCA at NC_004347.2:2198142-2198156, Consensus search, DNA-array expression analysis, EMSA, Multiple sequence alignment (MSA), PMID 18221523
- SO_2706: site GTTGAAAAAATGTAA at NC_004347.2:2825743-2825757, Consensus search, DNA-array expression analysis, EMSA, Multiple sequence alignment (MSA), PMID 18221523
- SO_2727: site GTTATTCAAATGTAA at NC_004347.2:2844529-2844543, Consensus search, DNA-array expression analysis, EMSA, Multiple sequence alignment (MSA), PMID 18221523
- SO_3099: site GTTAATTAAATTATA at NC_004347.2:3224818-3224832, Consensus search, DNA-array expression analysis, EMSA, Multiple sequence alignment (MSA), PMID 18221523
- SO_3106: site GTAAATTAATTGTTA at NC_004347.2:3233416-3233430, Consensus search, DNA-array expression analysis, EMSA, Multiple sequence alignment (MSA), PMID 18221523
- SO_3507: site GTTAACTCAATGTTA at NC_004347.2:3659764-3659778, Consensus search, DNA-array expression analysis, EMSA, Multiple sequence alignment (MSA), PMID 18221523
- SO_3565: site GTTAATTAATTGTTG at NC_004347.2:3727322-3727336, Consensus search, DNA-array expression analysis, EMSA, Multiple sequence alignment (MSA), PMID 18221523
- SO_3659: site GTAAAATCGATGTTA at NC_004347.2:3811653-3811667, Consensus search, DNA-array expression analysis, EMSA, Multiple sequence alignment (MSA), PMID 18221523
- SO_3855: site GTTAATTGATTGTAA at NC_004347.2:4000621-4000635, Consensus search, DNA-array expression analysis, EMSA, Multiple sequence alignment (MSA), PMID 18221523
- SO_4245: site GTTAAAAAAATGTGA at NC_004347.2:4424607-4424621, Consensus search, DNA-array expression analysis, EMSA, Multiple sequence alignment (MSA), PMID 18221523

Regulon: ArcA regulon
Regulator gene: Q8EAB9
